Organism: Mus musculus
Source: CORUM 5.0

Subunits:
- Pabpc1
- Ybx2

Complex: Pabpc1-Ybx2 complex